Slit diaphragms complex
Organism: Rattus norvegicus
Source: CORUM 5.0

Subunits:
1. Cd2ap
2. Cgn
3. F11r
4. Kirrel1
5. Nphs1
6. Nphs2
7. Ocln
8. Tjp1